Reduced, swimming speed
Key event 586, AOP-Wiki

Level of organisation: Individual
Component: process aquatic locomotion (NBO:0000371), action decreased
Upstream events: Decreased, Sodium conductance 1
Downstream events: Reduced, feeding 1; Increased, predation
Taxa (evidence): medaka (high), Gammarus pulex (high), Hydra attenuata (moderate)

Part of:
- Sodium channel inhibition leading to reduced survival (AOP 91, as key event)
- sodium channel inhibition leading to increased predation (AOP 93, as key event)
- Ether-a-go-go (ERG) voltage-gated potassium channel inhibition leading to reduced survival (AOP 95, as key event)

How it is measured or detected:
The swimming speed may be measured by the use of an aquatic tunnel, wherein the researcher controls the speed of the water flow (see Tierney, 2001), or by using video equipment to record the distance the organism swims within a period of time (e.g., Kavitha and Rao, 2007).

References:
De Lange, H.J., Noordoven, W., Murk, A.J., Lürling, M., and Peeters, E.T.H.M. 2006. Behavioural responses of Gammarus pulex (Crustacea, Amphipoda) to low concentrations of pharmaceuticals. Aquatic toxicology 78:209-216.
Kavitha, P. and Venkateswara Rao, J. 2007. Oxidative stress and locomotor behaviour response as biomarkers for assessing recovery status of mosquito fish, Gambusia affinis after lethal effect of an organophosphate pesticide, monocrotophos. Pesticide Biochemistry and Physiology 87:182-188.
Nassef, M., Kim, S.G., Seki, M., Kang, I.J., Hano, T., Shimasaki, Y., and Oshima, Y. 2010. In ovo nanoinjection of triclosan, diclofenac and carbamazepine affects embryonic development of medaka fish (Oryzias latipes). Chemosphere 79:966-973.
Quinn, B., Gagné, F., and Blaise, C. 2008. An investigation into the acute and chronic toxicity of eleven pharmaceuticals (and their solvents) found in wastewater effluent on the cnidarian, Hydra attenuata. Science of The Total Environment 389:306-314.
Tierney, K.B. 2011. Swimming Performance Assessment in Fishes. Journal of Visualized Experiments : JoVE 2572.